Context-dependent transforming growth factor B (TGFB) signaling outputs arise from pathway interactions
Targeting TGF-β Signaling for Therapeutic Gain. Rosemary J. Akhurst. Cold Spring Harb Perspect Biol. 2017 Oct;9(10):a022301. PMC5630004, Figure 1

Context-dependent transforming growth factor β (TGF-β) signaling outputs arise from pathway interactions. Schematic of TGF-β signaling via the canonical Smad pathway (center) or noncanonical signaling pathways (right). Modification of Smad transcriptional output (left) may be by posttranslational modification of Smads, such as by linker phosphorylation by extracellular signal-related kinase (ERK) mitogen-activated protein kinase (MAPK) or by the presence or activation status of interacting transcription factors that are regulated by other stress and other growth factor signaling pathways. EGF, Epidermal growth factor; FGF, fibroblast growth factor; TNF, tumor necrosis factor; PI3K, phosphoinositide 3-kinase; JNK, c-Jun amino-terminal kinase.

Text mining of the figure suggests these Homo sapiens genes: TNF, TGFA, EGF, SMAD3, SMAD4, TF
